Type: synthetic organic

Targets:
coagulation factor II, thrombin [F2] (inhibitor, inhibition; pIC50 8.3; human; Antithrombotic effect occurs via the inhibition of the activated form, IIa)
coagulation factor X [F10] (inhibitor, inhibition; pIC50 9.1; human; Antithrombotic effect occurs via the inhibition of the activated form, Xa)

Ligand: BAY 3389934